Pathway: glycerophospholipid metabolism
Organism: Vibrio campbellii (strain ATCC BAA-1116)

Class: Membrane lipid metabolism

Member: Glycerol-3-phosphate dehydrogenase [NAD(P)+], gene gpsA (VIBHAR_00124), UniProt A7MX60, EC 1.1.1.94
  dihydroxyacetone phosphate + NADH + H(+) => sn-glycerol 3-phosphate + NAD(+) [RHEA:11092]
  dihydroxyacetone phosphate + NADPH + H(+) => sn-glycerol 3-phosphate + NADP(+) [RHEA:11096]
  Location: Cytoplasm
  Function: Catalyzes the reduction of the glycolytic intermediate dihydroxyacetone phosphate (DHAP) to sn-glycerol 3-phosphate (G3P), the key precursor for phospholipid synthesis.
  Evidence for the pathway: by sequence model
